Compound: 1-Alkyl-2-acylglycerol
KEGG compound C03201
Also called: 2-Acyl-1-alkyl-sn-glycerol

## Properties
* Formula: C4H6O4R2

## Reactions
* 2-Acyl-1-alkyl-sn-glycero-3-phosphate + H2O <=> 1-Alkyl-2-acylglycerol + Orthophosphate (R04162, EC 3.1.3.4)
* CDP-ethanolamine + 1-Alkyl-2-acylglycerol <=> CMP + 1-Alkyl-2-acylglycerophosphoethanolamine (R06364, EC 2.7.8.1)
* 1-Alkyl-2-acylglycerol + CDP-choline <=> 1-Radyl-2-acyl-sn-glycero-3-phosphocholine + CMP (R07389, EC 2.7.8.2)
* 1-Alkyl-2-acylglycerol + UDP-alpha-D-galactose <=> Galactosyl-1-alkyl-2-acylglycerol + UDP (R10804, EC 2.4.1.47)

## Pathways
* Ether lipid metabolism (map00565)
* Metabolic pathways (map01100)

## Modules
* Sulfoglycolipids biosynthesis, ceramide/1-alkyl-2-acylglycerol => sulfatide/seminolipid (M00067)

## Classification
* Lipids > GL  Glycerolipids > GL02 Diradylglycerols > GL0202 1-alkyl,2-acylglycerols

## Comment
* Generic compound in reaction hierarchy

## Cross-references
* PubChem: 6078
